GALNS (Homo sapiens): relations recorded in KEGG
These relations were computed from reaction records, so a cited paper may support only one of the underlying steps.

GALNS catalyses a step that precedes the step catalysed by STS [PMID 39554, 1606923, 1755850, 1794986, 1953646, 2111707 and 10 more].